(R)-1-hydroxy-2-aminoethylphosphonate ammonia-lyase
Rhea reaction RHEA:72879

Enzyme classification: EC 4.3.1.33, (R)-1-hydroxy-2-aminoethylphosphonate ammonia-lyase
Equation: (1R)-(2-amino-1-hydroxyethyl)phosphonate = phosphonoacetaldehyde + NH4(+)
Left side:
- (1R)-(2-amino-1-hydroxyethyl)phosphonate: CHEBI:141612; formula C2H8NO4P, charge 0; SMILES [NH3+]C[C@H](O)P(=O)([O-])O
Right side:
- phosphonoacetaldehyde [phosphonoacetaldehyde(1−)]: CHEBI:58383; formula C2H4O4P, charge -1; SMILES O=CCP(=O)([O-])O
- NH4(+) [ammonium]: CHEBI:28938; formula H4N, charge 1; SMILES [NH4+]
Reaction SMILES (left to right): [NH3+]C[C@H](O)P(=O)([O-])O>>[H]C(=O)CP(=O)([O-])O.[H][N+]([H])([H])[H]
Status: approved, chemically balanced.
Cross-references: MetaCyc RXN-24064; KEGG R13195

Enzymes curated in Swiss-Prot (1 proteins, 1 organisms):
- Vibrio splendidus (strain 12B01): pbfA, (R)-1-hydroxy-2-aminoethylphosphonate ammonia-lyase (A3UZK3; physiological direction left-to-right; experimental; PMID:33830741)

Literature: PMID:33830741
